3,5-xylenol
Homo sapiens, Comparative Toxicogenomics Database, MeSH C016834

3,5-xylenol results in increased activity of protein:
- TRPA1, TRPV3 (PMID 29658714)

3,5-xylenol analog results in increased activity of protein:
- NR1I2 (PMID 27665777)

Interactions in context:
- CYP1A2 protein results in increased oxidation of 3,5-xylenol analog (PMID 27665777)
- [CYP1A2 protein results in increased oxidation of 3,5-xylenol analog] which results in increased abundance of 4-(methylsulfinyl)phenol analog (PMID 27665777)
- CYP2B6 protein results in increased oxidation of 3,5-xylenol analog (PMID 27665777)
- [CYP2B6 protein results in increased oxidation of 3,5-xylenol analog] which results in increased abundance of 4-(methylsulfinyl)phenol analog (PMID 27665777)
- CYP2C19 protein results in increased oxidation of 3,5-xylenol analog (PMID 27665777)
- [CYP2C19 protein results in increased oxidation of 3,5-xylenol analog] which results in increased abundance of 4-(methylsulfinyl)phenol analog (PMID 27665777)
- CYP2D6 protein results in increased oxidation of 3,5-xylenol analog (PMID 27665777)
- [CYP2D6 protein results in increased oxidation of 3,5-xylenol analog] which results in increased abundance of 4-(methylsulfinyl)phenol analog (PMID 27665777)
